Pathway figure: Thrombin-induced platelet activation
Paper: A thrombin receptor function for platelet glycoprotein Ib–IX  unmasked by cleavage of glycoprotein V. Vanitha Ramakrishnan, et al. Proc Natl Acad Sci U S A. 2001 Feb 13;98(4):1823-1828. PMC29341, Figure 6

Caption: Thrombin-induced platelet activation. Two pathways exist on the platelet for activation by thrombin. The pathway described in this article involves the initial cleavage of GP V from the GP Ib–IX–V complex at low thrombin concentrations, resulting in a hyperresponsive platelet. Occupancy of the binding site on GP Ibα by thrombin results in a signaling response that leads to αΙΙbβ3 activation. Additionally, thrombin can cleave the PARs on platelets, and this cleavage will then also stimulate platelet aggregation.
